leukotriene C4(2-)
Type: small molecule
Organism: Homo sapiens
Identifier: CHEBI:57973

Curated causal relations that act on it:
- LTC4S (Leukotriene C4 synthase) up-regulates the quantity of leukotriene C4(2-) (small molecule) by chemical modification.
  Evidence (PMID 27365393; Homo sapiens): Leukotriene C4 synthase (LTC4S) catalyzes the formation of the proinflammatory lipid mediator leukotriene C4 (LTC4).
- leukotriene A4(1-) (small molecule) up-regulates the quantity of leukotriene C4(2-) (small molecule) as its precursor.
  Evidence (PMID 27365393; Homo sapiens): Leukotriene C4 synthase (LTC4S) catalyzes the formation of the proinflammatory lipid mediator leukotriene C4 (LTC4).